angelicae sinensis extract
Homo sapiens, Comparative Toxicogenomics Database, MeSH C044613

Angelicae sinensis extract results in increased expression of mRNA:
- PGR, TFF1 (PMID 11368622)
- NQO1 (PMID 21464939)

Angelicae sinensis extract binds to protein:
- ESR1, ESR2 (PMID 11368622)

Interactions in context:
- angelicae sinensis extract inhibits the reaction [Estradiol binds to ESR1 protein] (PMID 11368622)
- angelicae sinensis extract inhibits the reaction [Estradiol binds to ESR2 protein] (PMID 11368622)
- angelicae sinensis extract inhibits the reaction [Dihydrotestosterone results in increased expression of KLK3 protein] (PMID 11580929)
- angelicae sinensis extract inhibits the reaction [Estradiol results in increased expression of TFF1 protein] (PMID 11580929)
